Relations of Homo sapiens PGAM2 in HumanCyc, through Pathway Commons
The pairs below are inferred automatically from reactions and complexes. Any citations are for those, not for the pair itself.

PGAM2 catalyses a step that follows the step catalysed by GLYCTK [PMID 2543188]; PGM2L1 [PMID 2543188, 2846554, 4827367, 8447317, 15710582, 17804405 and 1 more].
PGAM2 catalyses a step that precedes the step catalysed by PHGDH [PMID 2543188, 11751922].